Reaction: 5-phospho-?-D-ribose 1,2-cyclic phosphate + H2O = alpha-D-ribose 1,5-bisphosphate
Not balanced or not checked.
Compounds:
- 5-phospho-?-D-ribose 1,2-cyclic phosphate (MNXM1094034; biggM:prcp)
- H2O (WATER; mnx:WATER), H2O, charge 0, SMILES [H]O[H]
- alpha-D-ribose 1,5-bisphosphate (MNXM740983; chebi:68688), C5H8O11P2, charge -4, SMILES O=P([O-])([O-])OC[C@H]1O[C@H](OP(=O)([O-])[O-])[C@H](O)[C@@H]1O

The same reaction in each source database:
- BiGG: H+ + D-Ribose 1,5-bisphosphate = H2O H2O + 5-phospho-?-D-ribose 1,2-cyclic phosphate

Names: 5-phospho-?-D-ribosyl 1,2-cyclic phosphate phosphodiesterase

Source identifiers: BiGG PRCPD
MetaNetX MNXR162321
